Glycolysis in Arabidopsis lyrata subsp. petraea (Northern rock-cress) (Cardaminopsis petraea)

Class: Carbohydrate degradation

Sub-pathway: D-glyceraldehyde 3-phosphate and glycerone phosphate from D-glucose
Step 2 of 4: Glucose-6-phosphate isomerase, cytosolic, gene PGIC, UniProt Q9FXM4, EC 5.3.1.9
  alpha-D-glucose 6-phosphate = beta-D-fructose 6-phosphate [RHEA:11816]
  Location: Cytoplasm
